Text mining of the figure suggests these Homo sapiens genes: POR, ACSM3, PAM, LRIT1, SHCBP1, TALDO1, LRSAM1, SLC35A2, UGT1A, UGT1A1, UGT1A2P, UGT1A3, UGT1A4, UGT1A5, UGT1A6, UGT1A7, UGT1A8, UGT1A9, UGT1A10, UGT1A11P, UGT1A12P, UGT1A13P, UGT2A1, UGT2A2, UGT2A3, UGT2B4, UGT2B7, UGT2B10, UGT2B11, UGT2B15, UGT2B17, UGT2B24P, UGT2B25P, UGT2B26P, UGT2B27P, UGT2B28, UGT2B29P, UGT3A1, UGT3A2, UGT8

Caption: Proposed vanillin biosynthetic pathways through 4-hydroxybenzandehyde and ferulic acid in V. planifolia. Based on Podstolski et al. [16], Gallage et al. [20], and Negishi and Negishi [21]. PAL: phenylalanine ammonia-lyase; C4H: cinnamate-4-hydroxylase; TAL: tyrosine ammonia-lyase; 4HBS: 4-hydroxybenzaldehyde synthetase; PPDO: phenylpropanoid 2,3-dioxygenase; CPR: cytochrome P450 reductase; OMT: O-methyltransferase; 4CL: 4-hydroxycinnamoyl-CoA ligase; HCT: hydroxycinnamoyl transferase; C3H: 4-coumaric acid 3-hydroxylase; VpVAN: vanillin synthase; UGT: UDP-glycosyltransferase; β-Gluc: β-glucosidase
Paper: Genetic Engineering Approaches for the Microbial Production of Vanillin. Luísa D. F. Santos, et al. Biomolecules. 2024 Nov;14(11). PMC11591617, F1
Pathway figure: Proposed vanillin biosynthetic pathways through 4-hydroxybenzandehyde and ferulic acid in V
